MNXR101469: Mesaconyl-CoA pyruvate-lyase

Reaction: 2-methylfumaryl-CoA (MNXM1102866) + H2O (WATER) = acetyl-CoA (MNXM1104266) + pyruvate (MNXM23)
Mass and charge balanced.
Compounds:
- 2-methylfumaryl-CoA (MNXM1102866; chebi:75635), C26H35N7O19P3S, charge -5, SMILES C/C(=C\C(=O)[O-])C(=O)SCCNC(=O)CCNC(=O)[C@H](O)C(C)(C)COP(=O)([O-])OP(=O)([O-])OC[C@H]1O[C@@H](N2C=NC3=C2N=CN=C3N)[C@H](O)[C@@H]1OP(=O)([O-])[O-]
- H2O (WATER; mnx:WATER), H2O, charge 0, SMILES [H]O[H]
- acetyl-CoA (MNXM1104266; chebi:57288), C23H34N7O17P3S, charge -4, SMILES CC(=O)SCCNC(=O)CCNC(=O)[C@H](O)C(C)(C)COP(=O)([O-])OP(=O)([O-])OC[C@H]1O[C@@H](N2C=NC3=C2N=CN=C3N)[C@H](O)[C@@H]1OP(=O)([O-])[O-]
- pyruvate (MNXM23; chebi:15361), C3H3O3, charge -1, SMILES CC(=O)C(=O)[O-]

The same reaction in each source database:
- BiGG MESCOALm (Mesaconyl-CoA pyruvate-lyase): Acetyl-CoA + Pyruvate = H2O H2O + Mesaconyl-CoA
- VMH MESCOALm: Water + Mesaconyl-CoA => Pyruvate + Acetyl-CoA
